Reaction: Long-chain 3-oxoacyl-[acyl-carrier protein] (MNXM1562557) + H(+) (MNXM1) + NADPH (MNXM738702) = Long-chain (3R)-3-hydroxyacyl-[acyl-carrier protein] (MNXM1562558) + NADP(+) (MNXM5)
Mass and charge balanced.
Compounds:
- Long-chain 3-oxoacyl-[acyl-carrier protein] (MNXM1562557; keggC:C22858), C5H6O2S*2, charge 0, SMILES [*]CCC(=O)CC(=O)S[*]
- H(+) (MNXM1; mnx:PROTON), H, charge 1, SMILES [H+]
- NADPH (MNXM738702; chebi:57783), C21H26N7O17P3, charge -4, SMILES NC(=O)C1=CN([C@@H]2O[C@H](COP(=O)([O-])OP(=O)([O-])OC[C@H]3O[C@@H](N4C=NC5=C4N=CN=C5N)[C@H](OP(=O)([O-])[O-])[C@@H]3O)[C@@H](O)[C@H]2O)C=CC1
- Long-chain (3R)-3-hydroxyacyl-[acyl-carrier protein] (MNXM1562558; keggC:C22859), C5H8O2S*2, charge 0, SMILES [*]CC[C@@H](O)CC(=O)S[*]
- NADP(+) (MNXM5; chebi:58349), C21H25N7O17P3, charge -3, SMILES NC(=O)C1=CC=C[N+]([C@@H]2O[C@H](COP(=O)([O-])OP(=O)([O-])OC[C@H]3O[C@@H](N4C=NC5=C4N=CN=C5N)[C@H](OP(=O)([O-])[O-])[C@@H]3O)[C@@H](O)[C@H]2O)=C1

The same reaction in each source database:
- KEGG: Long-chain (3R)-3-hydroxyacyl-[acyl-carrier protein] + NADP+ <=> Long-chain 3-oxoacyl-[acyl-carrier protein] + NADPH + H+

Names: long-chain-(3R)-3-hydroxyacyl-[acyl-carrier protein]:NADP+ oxidoreductase
EC numbers: 1.1.1.-
Source identifiers: KEGG R13259
MetaNetX MNXR199257
